EMP46 (SGD:S000004070)
Organism: Saccharomyces cerevisiae S288C
Type: Gene Ontology causal activity model

Annotated activities:
- EMP46 has carbohydrate binding [PMID 16439369]
- EMP46 acts causally upstream of or within ERAD pathway [PMID 42412609]
- EMP46 acts in endoplasmic reticulum to Golgi vesicle-mediated transport [PMID 12134087]
Other statements:
- EMP46 (located in COPII-coated ER to Golgi transport vesicle) [PMID 12857885]
- EMP46 (located in Golgi membrane) [PMID 12134087]
- EMP46 (located in endoplasmic reticulum) [PMID 26928762]